# Fusion

Organism: Homo sapiens
Source: MitoCarta3.0 (Rath et al. 2021, PMID:33174596)

Members (9):
- ARL2 (ARF like GTPase 2): (intermembrane space)
- MFN1 (mitofusin 1): (outer membrane)
- MFN2 (mitofusin 2): (outer membrane)
- MIGA1 (mitoguardin 1): (outer membrane)
- MIGA2 (mitoguardin 2): (outer membrane)
- MTCH2 (mitochondrial carrier 2): (outer membrane)
- OMA1 (OMA1 zinc metallopeptidase): (inner membrane)
- OPA1 (OPA1 mitochondrial dynamin like GTPase): (inner membrane)
- PLD6 (phospholipase D family member 6): (outer membrane)

Parent terms: is a Mitochondrial dynamics and surveillance
